Pathway figure: Hypoxia-activated theranostic nanoagent for tumor imaging and photoimmunotherapy
Paper: Smart polymeric nanoparticles for targeted delivery and microenvironment-responsive therapy in pancreatic cancer. Narayani Prasad Kar, et al. Smart Mater Med. 2025 Dec;6(3). PMC13001651, F6
Possible Homo sapiens genes, matched automatically to the figure's text: HMGB1, CGAS, IRF3
Possible Mus musculus genes, matched automatically to the figure's text: Tme, Hmgb1, Cgas, Irf3

Caption: Hypoxia-activated theranostic nanoagent for tumor imaging and photoimmunotherapy. A multifunctional nanoplatform encapsulates a hypoxia-responsive probe and a vascular disrupting agent within an acid-degradable metal-organic framework (MOF). Hypoxia in the TME activates NIR-II fluorescence and photoacoustic imaging signals for tumor localization. Concurrently, the system initiates synergistic photothermal and photodynamic effects, triggering ICD and activating the cGAS-STING pathway to promote a robust anti-tumor immune response [99]. Copyright 2024, Nat Commun
